Decreased, DHB4/HSD17B4 leads to Inhibition, Mitochondrial fatty acid beta-oxidation
Key event relationship 537, AOP-Wiki
Upstream event: Decreased, DHB4/HSD17B4
Downstream event: Inhibition, Mitochondrial fatty acid beta-oxidation

Part of:
- NFE2L2/FXR activation leading to hepatic steatosis (AOP 61)